Left side:
- selenophosphate: CHEBI:16144; formula O3PSe, charge -3; SMILES [O-]P([O-])([O-])=[Se]
- UDP-alpha-D-galactose [UDP-α-D-galactose(2−)]: CHEBI:66914; formula C15H22N2O17P2, charge -2; SMILES O=c1ccn([C@@H]2O[C@H](COP(=O)([O-])OP(=O)([O-])O[C@H]3O[C@H](CO)[C@H](O)[C@H](O)[C@H]3O)[C@@H](O)[C@H]2O)c(=O)[nH]1
- H2O [water]: CHEBI:15377; formula H2O, charge 0; SMILES O
Right side:
- 1-seleno-beta-D-galactose [1-seleno-β-D-galactose(1−)]: CHEBI:232348; formula C6H11O5Se, charge -1; SMILES OC[C@H]1O[C@@H]([Se-])[C@H](O)[C@@H](O)[C@H]1O
- UDP [UDP(3−)]: CHEBI:58223; formula C9H11N2O12P2, charge -3; SMILES O=c1ccn([C@@H]2O[C@H](COP(=O)([O-])OP(=O)([O-])[O-])[C@@H](O)[C@H]2O)c(=O)[nH]1
- phosphate [hydrogenphosphate]: CHEBI:43474; formula HO4P, charge -2; SMILES O=P([O-])([O-])O
- H(+) [hydron]: CHEBI:15378; formula H, charge 1; SMILES [H+]
Reaction SMILES (left to right): [O-]P([O-])([O-])=[Se].O=C1C=CN([C@@H]2O[C@H](COP(=O)([O-])OP(=O)([O-])O[C@H]3O[C@H](CO)[C@H](O)[C@H](O)[C@H]3O)[C@@H](O)[C@H]2O)C(=O)N1.[H]O[H]>>OC[C@H]1O[C@@H]([Se-])[C@H](O)[C@@H](O)[C@H]1O.O=C1C=CN([C@@H]2O[C@H](COP(=O)([O-])OP(=O)([O-])[O-])[C@@H](O)[C@H]2O)C(=O)N1.O=P([O-])([O-])O.[H+]
Status: approved, chemically balanced.

Literature: PMID:38395953

These participants make up RHEA:82455: selenophosphate + UDP-alpha-D-galactose + H2O = 1-seleno-beta-D-galactose + UDP + phosphate + H(+)
